TORC1 serine/threonine protein kinase complex
Organism: Schizosaccharomyces pombe 972h-
Complex Portal accession: CPX-26512
Also called: TOR complex 1; Target of rapamycin complex 1; TORC1 complex; Nutrient sensitive complex

Serine/threonine-protein kinase signalling complex which senses diverse inputs, such as nitrogen- and carbon-containing nutrients, hormonal stimulation, various stresses, availability of energy within the cell and oxygen and mediates temporal control of cell growth via regulation of translation, transcription, ribosome biogenesis, nutrient transport, and autophagy.

Gene Ontology: protein serine/threonine kinase activity (GO:0004674); ATP binding (GO:0005524); TOR signaling (GO:0031929); TORC1 complex (GO:0031931); response to nutrient (GO:0007584); regulation of cell growth (GO:0001558); regulation of cell cycle (GO:0051726)

Components:
pop3 (Target of rapamycin complex subunit wat1, UniProt O74184)
tco89 (Target of rapamycin complex 1 subunit tco89, UniProt O74428)
mip1 (Target of rapamycin complex 1 subunit mip1, UniProt P87141)
toc1 (Target of rapamycin complex 1 subunit toc1, UniProt Q9HDW0)
tor2 (Serine/threonine-protein kinase tor2, UniProt Q9Y7K2)

EC: 2.7.11.1
Rhea reactions: RHEA:46608, RHEA:17989
Evidence: biological system reconstruction evidence based on inference from background scientific knowledge used in manual assertion (ECO:0005547)
References: PMID 17261596, PMID 18076573